3-Chloroallyl aldehyde (cpd04017) in ModelSEED biochemistry

formula C3H3ClO, charge 0, mass 90.0; SMILES O=C/C=C/Cl; InChIKey ZSOPPQGHWJVKJB-OWOJBTEDSA-N

Synonyms: trans-3-Chloro-2-propenal; trans-3-Chloroallyl aldehyde

KEGG C06613

Formed in:
- trans-3-Chloro-2-propene-1-ol => 2 H+ + 3-Chloroallyl aldehyde (rxn03548, EC 1.1.1.1)
- cis-3-Chloro-2-propene-1-ol => 2 H+ + 3-Chloroallyl aldehyde (rxn03549, EC 1.1.1.1)
- NAD + trans-3-Chloro-2-propene-1-ol <=> NADH + H+ + 3-Chloroallyl aldehyde (rxn14054, EC 1.1.1.1)
Consumed in:
- H2O + 3-Chloroallyl aldehyde => 3 H+ + trans-3-Chloroacrylic acid (rxn03552, EC 1.2.1.3)
- H2O + 3-Chloroallyl aldehyde => 3 H+ + cis-3-Chloroacrylic acid (rxn03553, EC 1.2.1.3)